ZFYVE1: innate immunity interactions
Curated in InnateDB. Organism: Homo sapiens.

APP physically associates with ZFYVE1 (physical association). protein array, PMID 21832049